PHC1 (polyhomeotic homolog 1 (Drosophila))
Signalling relations curated in SPIKE. Organism: Homo sapiens.

Member of: PRC1 (complex)
Interacts with: SFMBT1 (IP) [PMID 16189514]; HSPA8 (IP) [PMID 16169070]; PELI2 (IP) [PMID 16713569]; CBX8 [PMID 17332741]; PHC2 (IP) [PMID 16189514, 16713569]; CCNK (IP) [PMID 16713569]; UBE2I (IP) [PMID 16189514, 16713569]